Pathway figure: The metabolic pathway for vitamin D (Adapted/modified from Schlingmann et al
Paper: Physiological regulation of phosphate by vitamin D, parathyroid hormone (PTH) and phosphate (Pi). Grégory Jacquillet, et al. Pflugers Arch. 2019;471(1):83-98. PMC6326012, F1
Text mining of the figure suggests these Homo sapiens genes: CYP2R1, CYP24A1, PTH, CYP27B1, FGF23

Caption: The metabolic pathway for vitamin D (Adapted/modified from Schlingmann et al. [].)
